EC 3.1.1.47: 1-alkyl-2-acetylglycerophosphocholine esterase (BRENDA) (part 3 of 6)
Reaction: 1-alkyl-2-acetyl-sn-glycero-3-phosphocholine + H2O = 1-alkyl-sn-glycero-3-phosphocholine + acetate
Source tissue in Homo sapiens: brain (isozyme Ib) [Karasawa 2003]; hematopoietic cell (secretion of plasma isozyme) [Karasawa 2003]; hepatocyte (secretion of plasma isozyme) [Karasawa 2003]; kidney (isozyme II) [Karasawa 2003]; Kupffer cell [Karasawa 2003]; liver (isozyme II, reduced enzyme amount after liver transplantation) [Karasawa 2003]; macrophage (secretion of plasma isozyme after cleavage of the signal peptide at Ala17/Val18, high enzyme activity during differentiation of monocytes to macrophages) [Karasawa 2003]; mast cell (secretion of plasma isozyme) [Karasawa 2003]; blood plasma [Sumita 2004, Stafforini 2006, Quistad 2005, Karasawa 2006, Seo 2006, Schmidt 2008]; THP-1 cell [Sumita 2004]; bronchoalveolar lavage (higher activity in fluid and plasma than in cells) [Nakos 2005]; blood plasma (enzyme associated with low-density lipoprotein and high-density lipoprotein) [Stafforini 2006]; HBMEC cell [Vinson 2005]; blood plasma (main part of enzyme associated with low-density lipoprotein, small portion of enzyme associated with high-density lipoprotein) [Rizos 2005]; blood platelet (platelets contain the plasma type as well as the intracellular type II PAF-AH. Platelets contain high levels of the mRNA of plasma PAF-AH, whereas only a small quantity of the type II PAF-AH mRNA is detected. Platelets secrete the plasma type of platelet-activating factor acetylhydrolase primarily associated with microparticles) [Mitsios 2006]; semen (the activity is significantly and negatively correlated with sperm motility. Platelet-activating factor acetylhydrolase serves as a decapacitation factor) [Zhu 2006]; neutrophil [Chen 2007]; blood plasma (pPAF-AH activity is significantly lower in HCV patients than in controls. Patients who cleared HCV after antiviral treatment show a complete restoration of pPAF-AH activity) [Caini 2007]; macrophage (no significant modifications of pPAF-AH mRNA in macrophages or in ApoB100 values is observed in hepatitis C virus patients compared with controls) [Caini 2007]; heart [Scott 2007]; only trace amounts of SpV-2 in leukocytes, heart, and pancreas [Scott 2007]; SpV-1 is ubiquitously expressed [Scott 2007]; spleen [Scott 2007]; testis (SpV-2 is predominantly expressed in testis) [Scott 2007]; testis (SpV-3 is predominantly expressed in testis) [Scott 2007]; testis (SpV-4 SpV-4 has its highest expression in testis) [Scott 2007]; testis (SpV-5 is expressed only in testis) [Scott 2007]; foam cell [Lerman 2008, Anderson 2008]; secretion [Lerman 2008, Anderson 2008]
Source tissue in Homo sapiens: lymphocyte [Schmidt 2008, Lavi 2008]; mast cell [Schmidt 2008]; secretion (secreted protein that circulates in plasma in activated form) [Stafforini 2009]; inflammatory cell [Lavi 2008]; mast cell (outside the bone marrow) [Lavi 2008]; T-cell [Lavi 2008]; aorta (atherogenic aorta) [Tsoukatos 2008]; artery (nonatherogenic mammary artery) [Tsoukatos 2008]; blood serum [Gomes 2008]; Mono-Mac-6 cell (MM6 cell) [Howard 2011]; erythrocyte (erythrocyte aspirin hydrolysis varies among individuals) [Zhou 2011]
Post-translational modification in Homo sapiens: no modification (no glycoprotein, no sialic acid) [Stafforini 1987]; glycoprotein (N-glycosylation is essential) [Caslake 2003]; glycoprotein (plasma isozyme, extensive N-glycosylation at Asn423 and Asn433) [Karasawa 2003]
Variants in Homo sapiens: several naturally occurring mutations of different populations are connected with diseases in humans, overview [Tjoelker 2000]; Q281R (naturally occurring mutation in japanes population, inactive mutant enzyme, associated with asthma) [Tjoelker 2000]; V297F (common naturally occurring mutation in japanese population, inactive mutant enzyme, prevalence of the mutant allele is significantly higher in patients with asthma, stroke, myocardial infraction, brain hemorrhage, and nonfamilial cardiomyopathy) [Tjoelker 2000]; V279F (naturally occurring mutantion, ecspecially in Japanese population, loss of enzyme activity, associated with increased risk of stroke and of coronary artery disease) [Caslake 2003]; 4% naturally occurring deficiency of plasma isozyme in Japanese population can be complemented by the other isozymes [Karasawa 2003]; I317N (naturally occurring mutation, creation of a new N-linked glycosylation site, enzyme is not expressed in transfected COS-7 cells) [Ishihara 2004]; naturally occurring mutation, insertion of adenine at nucleotide 191 results in the creation of a stop codon at position 63 and hence in a truncated protein [Ishihara 2004]; Q281R (reduced enzyme expression and activity when expressed in transfected COS-7 cells) [Ishihara 2004]; V279F (naturally occurring mutation, no enzyme detected in homozygous subjects, half of normal enzyme level detected in heterozygous subjects, enzyme is not expressed in transfected COS-7 cells) [Ishihara 2004]; the murine form of PAF-AH is more resistant to inactivation than the human ortholog: studies on chimeric constructs [MacRitchie 2007]; A379V (nonsynonymous polymorphism) [Stafforini 2009]; I198T (nonsynonymous polymorphism) [Stafforini 2009]; I317N (inactivating mutation) [Stafforini 2009]; Q281R (inactivating mutation) [Stafforini 2009]; R92H (nonsynonymous polymorphism) [Stafforini 2009]; V279F (inactivating mutation) [Stafforini 2009]; V379F (nonsynonymous polymorphism) [Stafforini 2009]; different human-mouse chimeric constructs are generated [Gardner 2008]; replacement of human PAF-AH residues 42-100 with mouse PAF-AH amino acids 41-99, resulting in construct m41-99H, dramatically increases protein and enzymatic activity expression. Conversely, when mouse cDNA N-terminal residues are replaced with the equivalent human sequences, resulting in construct h42-100M, the levels of expression are significantly decreased [Gardner 2010]
Subunits in Homo sapiens: x * 25000 + x * 31000, the 25000 Da component represents the catalytic unit, SDS-PAGE [Stafforini 1993]; monomer (1 * 42700, plasma enzyme, SDS-PAGE) [Stafforini 1987]; monomer (1 * 45000, isozyme II, SDS-PAGE) [Moon 2003]; dimer (2 * 25000, erythrocyte isozyme, SDS-PAGE) [Tjoelker 2000]; monomer (intracellular isozyme II, and plasma enzyme form) [Tjoelker 2000]; trimer (the intracellular G-protein-like isozyme Ib consists of two catalytic subunits alpha1 and alpha2 and one regulatory subunit beta) [Tjoelker 2000]; isozyme I is a trimer of 2 alpha-subunits and one beta-subunit, isozyme II is a monomer [Yasuda 2001]; trimer (1 * 29000, alpha1-subunit, + 1 * 30000, alpha2-subunit, + 1 * 45000, beta-subunit, fetal brain enzyme, SDS-PAGE, 1 * 20000-25000, alpha1-subunit, + 1 * 30000, alpha2-subunit, + 1 * 45000, beta-subunit, kidney and uterus enzyme, SDS-PAGE) [Yasuda 2001]; x * 14000, secretory isozyme [Caslake 2003]; isozyme I exists of alpha1 and alpha2 subunits, catalytic subunits, tertiary structure, as well as of a beta-subunit, the beta-subunit is a regulatory one, isozyme II is a monomer [Arai 2002]; monomer (1 * 45000, plasma isozyme, 1 * 40000, isozyme II) [Karasawa 2003]; x * 22800, calculated from sequence [Scott 2007]; dimer (2 * 17800, SpV-1 forms higher molecular weight complexes ranging from 65000 Da to 110000 Da in addition to the 35000 Da complex calculated from sequence) [Scott 2007]; type I PAF acetylhydrolase is a trimer of a noncatalytic 45 kDa protein subunit associated with two catalytic subunits, PAFAH1B3 and PAFAH1B2 as homo- or heterodimers [Zhou 2011]; trimer (1 * 45000, noncatalytic subunit, + 1 * 29000, subunit alpha1 or PAFAH1B3, + 1 * 30000, subunit alpha2 or PAFAH1B2, SDS-PAGE) [Zhou 2011]
Molecular weight in Homo sapiens: 25000 Da (x * 25000 + x * 31000, the 25000 Da component represents the catalytic unit, SDS-PAGE) [Stafforini 1993]; 31000 Da (x * 25000 + x * 31000, the 25000 Da component represents the catalytic unit, SDS-PAGE) [Stafforini 1993]; 45390 Da (sequence of cDNA) [Tjoelker 1995]; 42700 Da (1 * 42700, plasma enzyme, SDS-PAGE) [Stafforini 1987]; 45000 Da (plasma enzyme, gel filtration) [Stafforini 1987]; 45000 Da (1 * 45000, isozyme II, SDS-PAGE) [Moon 2003]; 25000 Da (2 * 25000, erythrocyte isozyme, SDS-PAGE) [Tjoelker 2000]; 29000 Da (1 * 29000, alpha1-subunit, + 1 * 30000, alpha2-subunit, + 1 * 45000, beta-subunit, fetal brain enzyme, SDS-PAGE, 1 * 20000-25000, alpha1-subunit, + 1 * 30000, alpha2-subunit, + 1 * 45000, beta-subunit, kidney and uterus enzyme, SDS-PAGE) [Yasuda 2001]; 30000 Da (1 * 29000, alpha1-subunit, + 1 * 30000, alpha2-subunit, + 1 * 45000, beta-subunit, fetal brain enzyme, SDS-PAGE, 1 * 20000-25000, alpha1-subunit, + 1 * 30000, alpha2-subunit, + 1 * 45000, beta-subunit, kidney and uterus enzyme, SDS-PAGE) [Yasuda 2001]; 45000 Da (1 * 29000, alpha1-subunit, + 1 * 30000, alpha2-subunit, + 1 * 45000, beta-subunit, fetal brain enzyme, SDS-PAGE, 1 * 20000-25000, alpha1-subunit, + 1 * 30000, alpha2-subunit, + 1 * 45000, beta-subunit, kidney and uterus enzyme, SDS-PAGE) [Yasuda 2001]; 14000 Da (x * 14000, secretory isozyme) [Caslake 2003]; 40000 Da (1 * 45000, plasma isozyme, 1 * 40000, isozyme II) [Karasawa 2003]; 43000-67000 Da (plasma isozyme, gel filtration) [Karasawa 2003]; 45000 Da (1 * 45000, plasma isozyme, 1 * 40000, isozyme II) [Karasawa 2003]; 17800 Da (2 * 17800, SpV-1 forms higher molecular weight complexes ranging from 65000 Da to 110000 Da in addition to the 35000 Da complex calculated from sequence) [Scott 2007]; 22800 Da (x * 22800, calculated from sequence) [Scott 2007]; 35000 Da [Scott 2007]; 45000 Da [Stafforini 2009]; 45400 Da [Lavi 2008]; 43400 Da (residues 47-429) [Samanta 2008]; 29000 Da (1 * 45000, noncatalytic subunit, + 1 * 29000, subunit alpha1 or PAFAH1B3, + 1 * 30000, subunit alpha2 or PAFAH1B2, SDS-PAGE) [Zhou 2011]; 30000 Da (1 * 45000, noncatalytic subunit, + 1 * 29000, subunit alpha1 or PAFAH1B3, + 1 * 30000, subunit alpha2 or PAFAH1B2, SDS-PAGE) [Zhou 2011]; 45000 Da (1 * 45000, noncatalytic subunit, + 1 * 29000, subunit alpha1 or PAFAH1B3, + 1 * 30000, subunit alpha2 or PAFAH1B2, SDS-PAGE) [Zhou 2011]; 70000 Da (native enzyme, gel filtration) [Zhou 2011]
pH optimum in Homo sapiens: 7 (plasma enzyme) [Tselepis 1995]; 7.8 (plasma enzyme) [Stafforini 1987]; 7.4 (assay at) [Moon 2003, Tsoukatos 2001, Yasuda 2001, Tsimihodimos 2002]; 7.5 (assay at) [Min 2001, Gardner 2010]; 7.4 (activity assay) [Rosenson 2008, Tsoukatos 2008]; 8 (assay at) [Pande 2011]; 7.2 (assay at) [Zhou 2011]
pH range in Homo sapiens: 4-11 (broad range, inactivation below pH 4.0) [Moon 2003]
Temperature optimum in Homo sapiens: 37 °C (assay at) [Moon 2003, Tsoukatos 2001, Yasuda 2001, Al-Darmaki 2003, Tsimihodimos 2002, Zhou 2011]; 22 °C (assay at) [Min 2001]; 37 °C (activity assay) [Rosenson 2008, Tsoukatos 2008]; 30 °C (assay at) [Gardner 2010]; 25 °C (assay at) [Pande 2011]
pH stability in Homo sapiens: 3 (complete inactivation) [Jarvi 1993]
Thermal stability in Homo sapiens: 60 °C (30 min, complete inactivation) [Jarvi 1993]; 40 °C (30 min, stable up to, gradually decrease at temperatures above 40°C) [Moon 2003]; 70 °C (30 min, inactivation) [Moon 2003]; 60 °C (60 min, complete inactivation of both activities, acetylhydrolase and transacetylase) [Tsoukatos 2001]
Stability in Homo sapiens: highly sensitive to proteolysis [Stafforini 1993]; human PAF-AH protein is rapidly degraded after cycloheximide treatment of cells, a large portion of immunoreactive precursors are inactive and short-lived [Gardner 2010]
Oxidation stability in Homo sapiens: catalytic activity of PAF-AH is sensitive to oxidants. Peroxynitrite mediates oxidative inactivation of PAF-AH. M117, and to a smaller contribution Y307 and Y335 are targets of oxidant attack. M117 is adjacent to W115 and L116, which are essential for association of PAF-AH with low-density lipoproteins. Oxidation of low-density lipoprotein-associated PAF-AH partially dissociates the enzyme from the particles. Oxidation of the purified enzyme in the absence of lipoproteins prevents subsequent association with low-density lipoproteins [MacRitchie 2007]
Crystal structure in Homo sapiens: a 1.5 A ligand-free crystal structure and a 2.1 A diethyl phosphoryl complex crystal structure of a 43.3 kDa construct, residues 47-429, of PAF acetylhydrolase are reported [Samanta 2008]; data are collected to a resolution of 1.47 A [Samanta 2009]
Cloning in Homo sapiens: expressed in Xenopus laevis [Yamada 1994]; expression in Escherichia coli [Tjoelker 1995]; gene maps to chromosome 6q12.p21.1 [Caslake 2003]; overexpression of isozyme II in HaCaT cells, protects cells against apoptosis induced by tert-butylhydroperoxid, C2-ceramide or ultraviolet B radiation [Marques 2002]; plasma isozyme, DNA and amino acid sequence determination and analysis, gene maps at chromosome 6q12-21.1 [Karasawa 2003]; expressed as FLAG-tag fusion protein in COS-7 cells, construction of transgenic mice [Stafforini 2006]; expression in COS7 cells [Stafforini 2006]; expression of mutant proteins in COS-7 cells [Ishihara 2004]; expression in Escherichia coli and in COS cells [Karabina 2006]; expression in Escherichia coli BL-21 [MacRitchie 2007]; transgenic mice overexpressing human PAF-AH II in neurons are generated. Human PAF-AH II expression is found throughout the central nervous system, especially in neurons of neocortex, hippocampus, and basal ganglia [Umemura 2007]; expression in Escherichia coli BL21 cells [Gardner 2008]; residues 47-429, expression in Escherichia coli cells [Samanta 2008]; expression of N- and C-FLAG-tagged wild-type mouse PAF-AH, expression of FLAG-tagged human wild-type PAF-AH and of the engineered PAF-AH mutant in Escherichia coli. A region located at the N-terminal end of PAF-AH regulates expression levels [Gardner 2010]; expression of a fragment, corresponding to nucleotides 599-1123 of the human PAF-AH cDNA, quantitative realtime RT-PCR expression analysis in MM6 cells [Howard 2011]; expression of PAFAH1B2 or PAFAH1B3 subunits in HEK-293T cells [Zhou 2011]
Purification in Homo sapiens: from erythrocytes [Stafforini 1993]; from plasma [Stafforini 1987]; the erythrocyte isozyme from the soluble fraction of erythrocytes [Tjoelker 2000]; plasma isozyme to homogeneity, solubilization from LDL [Karasawa 2003]; recombinant protein using FLAG-tag [Stafforini 2006]; using anti-FLAG affinity beads [Gardner 2008]; native enzyme from plasma [Pande 2011]; native enzyme 1400fold from erythrocytes by two different steps of anion exchange chromatography, followed by gel filtration, recombinant PAFAH1B2 or PAFAH1B3 subunits from HEK-293T cells [Zhou 2011]
Application in Homo sapiens: medicine (recombinant plasma enzyme form can prevent or attenuate pathological inflammation in a number of animal models, it may have pharmacological potential in human inflammatory disease as well, overview) [Tjoelker 2000]; diagnostics (the enzyme is a positive risk factor for coronary disease and measurements of its amount may contribute to the prediction of coronary heart disease risk, especially in individuals with low LDL cholesterol levels) [Caslake 2003]; diagnostics (the plasma enzyme is an important risk marker for endothelial dysfunction in patients with non-insulin dependent diabetes mellitus) [Serban 2002]; diagnostics (the ratio of the HDL-associated enzyme to total plasma enzyme activity is a useful marker for atherogenicity in subjects with primary hypercholesterolemia) [Tsimihodimos 2002]; medicine (plasma isozyme is a target of many clinical studies in inflammatory diseases, such as asthma, sepsis, and vascular diseases) [Karasawa 2003]; medicine (in human neither in asthma nor in sepsis the recombinant enzyme shows sufficient efficiacy. In numerous animal models of inflammation or sepsis rPAF-AH is efficient, pointing out the extreme difficulty to extrapolate from small animal models to human beings) [Karabina 2006]; medicine (PAF-AH II exerts strong neuroprotective effects against ischemic injury. This results suggest a possibility for clinical use of this enzyme in cerebral ischemia) [Umemura 2007]; medicine (lipoprotein-associated phospholipase A2 is among the multiple cardiovascular biomarkers that have been associated with increased cardiovascular disease risk) [Lerman 2008]; medicine (elevated Lp-PLA2 levels are correlated to increased risk for cardiovascular events) [Anderson 2008]; medicine (lipoprotein-associated phospholipase A2 is an emerging risk factor for cardiovascular disease) [Schmidt 2008]; medicine (lipoprotein associated phospholipase A2 is a cardiovascular risk marker, in addition, its inhibition reduces the generation of oxidized fatty acids) [Rosenson 2008]; medicine (lipoprotein-associated phospholipase A2 is a biomarker that can be used to assess the risk for cardiovascular disease and events, in addition several studies suggest that the enzyme has a pathological role in the atherosclerotic disease process) [Lavi 2008]; medicine (an altered location of PAF-AH correlates with diseases such as coronary artery disease, hypercholesterolemia, paroxysmal atrial fibrillation and chronic kidney disease) [Gardner 2008]
Application in Homo sapiens: medicine (serum platelet-activating factor acetylhydrolase is a potential inflammatory marker in type 1 diabetes) [Gomes 2008]; medicine (plasma platelet activating factor acetylhydrolase functions as a general anti-inflammatory scavenger by reducing the levels of the signaling molecule platelet activating factor) [Samanta 2009]
Names used in Homo sapiens: PAF-AH [Moon 2003, Tsoukatos 2001, Eisaf 2003, Min 2001, Yasuda 2001, Biancone 2003, Arai 2002, Serban 2002, Tsimihodimos 2002, Karasawa 2003, Sumita 2004, Ishihara 2004, Vinson 2005, Karabina 2006, Karasawa 2006, MacRitchie 2007, Stafforini 2009, Gardner 2008, Tsoukatos 2008, Gomes 2008, Samanta 2009, Gardner 2010, Howard 2011]; platelet-activating factor acetylhydrolase [Moon 2003, Tsoukatos 2001, Eisaf 2003, Min 2001, Tjoelker 2000, Yasuda 2001, Caslake 2003, Arai 2002, Al-Darmaki 2003, Sumita 2004, Stafforini 2006, Ishihara 2004, Vinson 2005, Quistad 2005, Schmidt 2008, Stafforini 2009, Gardner 2008, Tsoukatos 2008, Gomes 2008, Howard 2011]; PAF acetylhydrolase [Tsoukatos 2001, Tjoelker 2000, Yasuda 2001, Caslake 2003, Al-Darmaki 2003, Samanta 2008, Zhou 2011]; lipoprotein-associated platelet-activating factor acetylhydrolase [Eisaf 2003]; platelet-activating factor acetyl-hydrolase [Biancone 2003]; lipoprotein-associated phospholipase A2 [Caslake 2003, Serban 2002, Tsimihodimos 2002, Davis 2007, Lerman 2008, Anderson 2008, Schmidt 2008, Brilakis 2008, Lavi 2008, Gardner 2008]; Lp-PLA2 [Caslake 2003, Ishihara 2004, Davis 2007, Lerman 2008, Anderson 2008, Schmidt 2008, Rosenson 2008, Brilakis 2008, Lavi 2008, Gardner 2008]; plasma platelet - activating factor - acetylhydrolase [Serban 2002]; PAFAH [Al-Darmaki 2003, Zhou 2011]; PAF-AH II [Marques 2002]; platelet-activating factor acetylhydrolase II [Marques 2002]; platelet-activating factor-acetylhydrolase [Tsimihodimos 2002, Karasawa 2003]; PAF-acetylhydrolase [Karasawa 2003, Vinson 2005, Papavasiliou 2005, Stafforini 2009, Gardner 2010]; platelet-activating-factor acetylhydrolase [Nakos 2005]; PAF-acetylhydrolase II [Stafforini 2006]; plasma lipoprotein-associated phospholipase A2 [Ishihara 2004]; lipoprotein-PLA2 [Karabina 2006]; PLA2G7 gene [Karabina 2006]; PLA2G7 [Chen 2007, Stafforini 2009]; plasma PAF acetylhydrolase [Chen 2007, Zhou 2011]; pPAF-AH [Caini 2007]; intracellular platelet-activating factor acetylhydrolase alpha 2 subunit variant 1 [Scott 2007]; intracellular platelet-activating factor acetylhydrolase alpha 2 subunit variant 2 [Scott 2007]; intracellular platelet-activating factor acetylhydrolase alpha 2 subunit variant 3 [Scott 2007]; intracellular platelet-activating factor acetylhydrolase alpha 2 subunit variant 4 [Scott 2007]; intracellular platelet-activating factor acetylhydrolase alpha 2 subunit variant 5 [Scott 2007]; PAFAH1B2 [Scott 2007]; SpV-1 [Scott 2007]
Names used in Homo sapiens: SpV-2 [Scott 2007]; SpV-3 [Scott 2007]; SpV-4 [Scott 2007]; SpV-5 [Scott 2007]; lipoprotein associated phospholipase A2 [Rosenson 2008, Stafforini 2009]; calcium-independent serine lipase Lp-PLA2 [Lavi 2008]; lipoprotein-associated PLA2 [Samanta 2008]; PLA2 [Samanta 2008]; plasma PAF-AH [Samanta 2008]; plasma platelet-activating factor acetylhydrolase [Samanta 2008, Gardner 2010]; VIIA phospholipase A2 [Samanta 2008]; plasma platelet activating factor acetylhydrolase [Samanta 2009]; HpPAF-AH [Pande 2011]; the enzyme belongs to group VIIA of the phospholipase A2 superfamily and [Pande 2011]; plasma platelet activating factor-acetylhydrolase [Pande 2011]; aspirin hydrolase [Zhou 2011]; type I PAF acetylhydrolase is a structurally unrelated member of this small family of group VII phospholipases A2 [Zhou 2011]; PAF acetylhydrolase I [Zhou 2011]; type I PAF acetylhydrolase [Zhou 2011]; type I platelet-activating factor acetylhydrolase [Zhou 2011]

References:
[Stafforini 1993] Stafforini, D.M.; Rollins, E.N.; Prescott, S.M.; McIntyre, T.M. The platelet-activating factor acetylhydrolase from human erythrocytes. Purification and properties (1993), J. Biol. Chem., 268, 3857-3865.
[Jarvi 1993] Jarvi, K.; Langlais, J.; Gagnon, C.; Roberts, K.D. Platelet-activating factor acetylhydrolase in the male reproductive tract: origin and properties (1993), Int. J. Androl., 16, 121-127.
[Yamada 1994] Yamada, Y.; Stafforini, D.M.; Imaizumi, T.A.; Zimmermann, G.A.; McIntyre, T.M.; Prescott, S.M. Characterization of the platelet-activating factor acetylhydrolase from human plasma by heterologous expression in Xenopus laevis oocytes (1994), Proc. Natl. Acad. Sci. USA, 91, 10320-10324.
[Tselepis 1995] Tselepis, A.D.; Dentan, C.; Karabina, S.A.P.; Chapman, M.J.; Ninio, E. PAF-degrading acetylhydrolase is preferentially associated with dense LDL and VHDL-1 in human plasma. Catalytic characteristics and relation to the monocyte-derived enzyme (1995), Arterioscler. Thromb. Vasc. Biol., 15, 1764-1773.
[Tjoelker 1995] Tjoelker, L.W.; Wilder, C.; Eberhardt, C.; Stafforini, D.M.; Dietsch, G.; Schimpf, B.; Hooper, S.; Le Tong, H.; Cousens, L.S.; Zimmerman, G.A.; Yamada, Y.; McIntyre, T.M.; Prescott, S.M.; Gray, P.W. Anti-inflammatory properties of a platelet-activating factor acetylhydrolase [see comments (1995), Nature, 374, 549-553.
[Stafforini 1987] Stafforini, D.M.; Prescott, S.M.; McIntyre, T.M. Human plasma platelet-activating factor acetylhydrolase. Purification and properties (1987), J. Biol. Chem., 262, 4223-4230.
[Moon 2003] Moon, T.C.; Kim, M.S.; Lee, S.J.; Lee, T.Y.; Kwon, S.H.; Baek, S.H.; Chang, H.W. Detection and characterization of 45 kDa platelet activating factor acetylhydrolase in cerebrospinal fluid of children with meningitis (2003), Arch. Pharm. Res., 26, 554-558.
[Tsoukatos 2001] Tsoukatos, D.C.; Liapikos, T.A.; Tselepis, A.D.; Chapman, M.J.; Ninio, E. Platelet-activating factor acetylhydrolase and transacetylase activities in human plasma low-density lipoprotein (2001), Biochem. J., 357, 457-464.
[Eisaf 2003] Eisaf, M.; Tselepis, A.D. Effect of hypolipidemic drugs on lipoprotein-associated platelet activating factor acetylhydrolase. Implication for atherosclerosis (2003), Biochem. Pharmacol., 66, 2069-2073.
[Min 2001] Min, J.H.; Wilder, C.; Aoki, J.; Arai, H.; Inoue, K.; Paul, L.; Gelb, M.H. Platelet-activating factor acetylhydrolases: broad substrate specificity and lipoprotein binding does not modulate the catalytic properties of the plasma enzyme (2001), Biochemistry, 40, 4539-4549.
[Tjoelker 2000] Tjoelker, L.W.; Stafforini, D.M. Platelet-activating factor acetylhydrolases in health and disease (2000), Biochim. Biophys. Acta, 1488, 102-123.
[Yasuda 2001] Yasuda, K.; Okumura, T.; Okada, H.; Nakajima, T.; Aoki, J.; Arai, H.; Inoue, K.; Nishizawa, M.; Ito, S.; Kanzaki, H. Platelet-activating factor acetylhydrolase isoforms I and II in human uterus. Comparisons with pregnant uterus and myoma (2001), Biol. Reprod., 64, 339-344.
[Biancone 2003] Biancone, L.; Cantaluppi, V.; Del Sorbo, L.; Russo, S.; Tjoelker, L.W.; Camussi, G. Platelet-activating factor inactivation by local expression of platelet-activating factor acetyl-hydrolase modifies tumor vascularization and growth (2003), Clin. Cancer Res., 9, 4214-4220.
[Caslake 2003] Caslake, M.J.; Packard, C.J. Lipoprotein-associated phospholipase A2 (platelet-activating factor acetylhydrolase) and cardiovascular disease (2003), Curr. Opin. Lipidol., 14, 347-352.
[Arai 2002] Arai, H.; Koizumi, H.; Aoki, J.; Inoue, K. Platelet-activating factor acetylhydrolase (PAF-AH) (2002), J. Biochem., 131, 635-640.
[Serban 2002] Serban, M.; Tanaseanu, C.; Kosaka, T.; Vidulescu, C.; Stoian, I.; Marta, D.S.; Tanaseanu, S.; Moldoveanu, E. Significance of platelet-activating factor acetylhydrolase in patients with non-insulin-dependent (type 2) diabetes mellitus (2002), J. Cell. Mol. Med., 6, 643-647.
[Al-Darmaki 2003] Al-Darmaki, S.; Schenkein, H.A.; Tew, J.G.; Barbour, S.E. Differential expression of platelet-activating factor acetylhydrolase in macrophages and monocyte-derived dendritic cells (2003), J. Immunol., 170, 167-173.
[Marques 2002] Marques, M.; Pei, Y.; Southall, M.D.; Johnston, J.M.; Arai, H.; Aoki, J.; Inoue, T.; Seltmann, H.; Zouboulis, C.C.; Travers, J.B. Identification of platelet-activating factor acetylhydrolase II in human skin (2002), J. Invest. Dermatol., 119, 913-919.
[Tsimihodimos 2002] Tsimihodimos, V.; Karabina, S.A.; Tambaki, A.P.; Bairaktari, E.; Miltiadous, G.; Goudevenos, J.A.; Cariolou, M.A.; Chapman, M.J.; Tselepis, A.D.; Elisaf, M. Altered distribution of platelet-activating factor-acetylhydrolase activity between LDL and HDL as a function of the severity of hypercholesterolemia (2002), J. Lipid Res., 43, 256-263.
[Karasawa 2003] Karasawa, K.; Harada, A.; Satoh, N.; Inoue, K.; Setaka, M. Plasma platelet activating factor-acetylhydrolase (PAF-AH) (2003), Prog. Lipid Res., 42, 93-114.
[Sumita 2004] Sumita, C.; Maeda, M.; Fujio, Y.; Kim, J.; Fujitsu, J.; Kasayama, S.; Yamamoto, I.; Azuma, J. Pioglitazone induces plasma platelet activating factor-acetylhydrolase and inhibits platelet activating factor-mediated cytoskeletal reorganization in macrophage (2004), Biochim. Biophys. Acta, 1673, 115-121.
[Nakos 2005] Nakos, G.; Kitsiouli, E.; Hatzidaki, E.; Koulouras, V.; Touqui, L.; Lekka, M.E. Phospholipases A2 and platelet-activating-factor acetylhydrolase in patients with acute respiratory distress syndrome (2005), Crit. Care Med., 33, 772-779.
[Stafforini 2006] Stafforini, D.M.; Sheller, J.R.; Blackwell, T.S.; Sapirstein, A.; Yull, F.E.; McIntyre, T.M.; Bonventre, J.V.; Prescott, S.M.; Roberts, L.J.2nd. Release of free F2-isoprostanes from esterified phospholipids is catalyzed by intracellular and plasma platelet-activating factor acetylhydrolases (2006), J. Biol. Chem., 281, 4616-4623.
[Ishihara 2004] Ishihara, M.; Iwasaki, T.; Nagano, M.; Ishii, J.; Takano, M.; Kujiraoka, T.; Tsuji, M.; Hattori, H.; Emi, M. Functional impairment of two novel mutations detected in lipoprotein-associated phospholipase A2 (Lp-PLA2) deficiency patients (2004), J. Hum. Genet., 49, 302-307.
[Vinson 2005] Vinson, S.M.; Rickard, A.; Ryerse, J.S.; McHowat, J. Neutrophil adherence to bladder microvascular endothelial cells following platelet-activating factor acetylhydrolase inhibition (2005), J. Pharmacol. Exp. Ther., 314, 1241-1247.
[Papavasiliou 2005] Papavasiliou, E.C.; Gouva, C.; Siamopoulos, K.C.; Tselepis, A.D. Erythrocyte PAF-acetylhydrolase activity in various stages of chronic kidney disease: effect of long-term therapy with erythropoietin (2005), Kidney Int., 68, 246-255.
[Rizos 2005] Rizos, E.; Tambaki, A.P.; Gazi, I.; Tselepis, A.D.; Elisaf, M. Lipoprotein-associated PAF-acetylhydrolase activity in subjects with the metabolic syndrome (2005), Prostaglandins Leukot. Essent. Fatty Acids, 72, 203-209.
[Quistad 2005] Quistad, G.B.; Fisher, K.J.; Owen, S.C.; Klintenberg, R.; Casida, J.E. Platelet-activating factor acetylhydrolase: selective inhibition by potent n-alkyl methylphosphonofluoridates (2005), Toxicol. Appl. Pharmacol., 205, 149-156.
[Mitsios 2006] Mitsios, J.V.; Vini, M.P.; Stengel, D.; Ninio, E.; Tselepis, A.D. Human platelets secrete the plasma type of platelet-activating factor acetylhydrolase primarily associated with microparticles (2006), Arterioscler. Thromb. Vasc. Biol., 26, 1907-1913.
[Karabina 2006] Karabina, S.; Ninio, E. Plasma PAF-acetylhydrolase: An unfulfilled promise? (2006), Biochim. Biophys. Acta, 1761, 1351-1358.
[Karasawa 2006] Karasawa, K. Clinical aspects of plasma platelet-activating factor-acetylhydrolase (2006), Biochim. Biophys. Acta, 1761, 1359-1372.
[Seo 2006] Seo, H.S.; Kim, J.H.; Nahm, M.H. Platelet-activating factor-acetylhydrolase can monodeacylate and inactivate lipoteichoic acid (2006), Clin. Vaccine Immunol., 13, 452-458.
[MacRitchie 2007] MacRitchie, A.N.; Gardner, A.A.; Prescott, S.M.; Stafforini, D.M. Molecular basis for susceptibility of plasma platelet-activating factor acetylhydrolase to oxidative inactivation (2007), FASEB J., 21, 1164-1176.
[Zhu 2006] Zhu, J.; Massey, J.B.; Mitchell-Leef, D.; Elsner, C.W.; Kort, H.I.; Roudebush, W.E. Platelet-activating factor acetylhydrolase activity affects sperm motility and serves as a decapacitation factor (2006), Fertil. Steril., 85, 391-394.
[Davis 2007] Davis, B.; Koster, G.; Douet, L.J.; Scigelova, M.; Woffendin, G.; Ward, J.M.; Smith, A.; Humphres, J.; Burnand, K.G.; Macphee, C.H.; Postle, A.D. Electrospray ionization mass spectrometry identifies substrates and products of lipoprotein-associated phospholipase A2 in oxidized human low density lipoprotein (2007), J. Biol. Chem., 283, 6428-6437.
[Chen 2007] Chen, J.; Yang, L.; Foulks, J.M.; Weyrich, A.S.; Marathe, G.K.; McIntyre, T.M. Intracellular PAF catabolism by PAF acetylhydrolase counteracts continual PAF synthesis (2007), J. Lipid Res., 48, 2365-2376.
[Caini 2007] Caini, P.; Guerra, C.T.; Giannini, C.; Giannelli, F.; Gragnani, L.; Petrarca, A.; Solazzo, V.; Monti, M.; Laffi, G.; Zignego, A.L. Modifications of plasma platelet-activating factor (PAF)-acetylhydrolase/PAF system activity in patients with chronic hepatitis C virus infection (2007), J. Viral Hepat., 14, 22-28.
[Scott 2007] Scott, B.T.; Olson, N.; Long, G.L.; Bovill, E.G. Novel isoforms of intracellular platelet activating factor acetylhydrolase (PAFAH1b2) in human testis; encoded by alternatively spliced mRNAs (2007), Prostaglandins Other Lipid Mediat., 85, 69-80.
[Umemura 2007] Umemura, K.; Kato, I.; Hirashima, Y.; Ishii, Y.; Inoue, T.; Aoki, J.; Kono, N.; Oya, T.; Hayashi, N.; Hamada, H.; Endo, S.; Oda, M.; Arai, H.; Kinouchi, H.; Hiraga, K. Neuroprotective role of transgenic PAF-acetylhydrolase II in mouse models of focal cerebral ischemia (2007), Stroke, 38, 1063-1068.
[Lerman 2008] Lerman, A.; McConnell, J.P. Lipoprotein-associated phospholipase A2: a risk marker or a risk factor? (2008), Am. J. Cardiol., 101, 11F-22F.
[Anderson 2008] Anderson, J.L. Lipoprotein-associated phospholipase A2: an independent predictor of coronary artery disease events in primary and secondary prevention (2008), Am. J. Cardiol., 101, 23F-33F.
[Schmidt 2008] Schmidt, E.B.; Koenig, W.; Khuseyinova, N.; Christensen, J.H. Lipoprotein-associated phospholipase A2 concentrations in plasma are associated with the extent of coronary artery disease and correlate to adipose tissue levels of marine n-3 fatty acids (2008), Atherosclerosis, 196, 420-424.
[Rosenson 2008] Rosenson, R.S.; Vracar-Grabar, M.; Helenowski, I. Lipoprotein associated phospholipase A2 inhibition reduces generation of oxidized fatty acids: Lp-LPA2 reduces oxidized fatty acids (2008), Cardiovasc. Drugs Ther., 22, 55-58.
[Stafforini 2009] Stafforini, D.M. Biology of platelet-activating factor acetylhydrolase (PAF-AH, lipoprotein associated phospholipase A2) (2009), Cardiovasc. Drugs Ther., 23, 73-83.
[Brilakis 2008] Brilakis, E.S.; Khera, A.; Saeed, B.; Banerjee, S.; McGuire, D.K.; Murphy, S.A.; de Lemos, J.A. Association of lipoprotein-associated phospholipase A2 mass and activity with coronary and aortic atherosclerosis: findings from the Dallas Heart Study (2008), Clin. Chem., 54, 1975-1981.
[Lavi 2008] Lavi, S.; Herrmann, J.; Lavi, R.; McConnell, J.P.; Lerman, L.O.; Lerman, A. Role of lipoprotein-associated phospholipase A2 in atherosclerosis (2008), Curr. Atheroscler. Rep., 10, 230-235.
[Gardner 2008] Gardner, A.A.; Reichert, E.C.; Topham, M.K.; Stafforini, D.M. Identification of a domain that mediates association of platelet-activating factor acetylhydrolase with high density lipoprotein (2008), J. Biol. Chem., 283, 17099-17106.
[Samanta 2008] Samanta, U.; Bahnson, B.J. Crystal structure of human plasma platelet-activating factor acetylhydrolase: structural implication to lipoprotein binding and catalysis (2008), J. Biol. Chem., 283, 31617-31624.
[Tsoukatos 2008] Tsoukatos, D.C.; Brocheriou, I.; Moussis, V.; Panopoulou, C.P.; Christofidou, E.D.; Koussissis, S.; Sismanidis, S.; Ninio, E.; Siminelakis, S. Platelet-activating factor acetylhydrolase and transacetylase activities in human aorta and mammary artery (2008), J. Lipid Res., 49, 2240-2249.
[Gomes 2008] Gomes, M.d.e..B.; Cobas, R.A.; Nunes, E.; Nery, M.; Castro-Faria-Neto, H.C.; Tibirica, E. Serum platelet-activating factor acetylhydrolase activity: a novel potential inflammatory marker in type 1 diabetes (2008), Prostaglandins Other Lipid Mediat., 87, 42-46.
[Samanta 2009] Samanta, U.; Wilder, C.; Bahnson, B.J. Crystallization and preliminary X-ray crystallographic analysis of human plasma platelet activating factor acetylhydrolase (2009), Protein Pept. Lett., 16, 97-100.
[Gardner 2010] Gardner, A.A.; Reichert, E.C.; Alexander, T.S.; Topham, M.K.; Stafforini, D.M. Novel mechanism for regulation of plasma platelet-activating factor acetylhydrolase expression in mammalian cells (2010), Biochem. J., 428, 269-279.
[Pande 2011] Pande, A.H.; Tillu, V.A. Membrane lipid composition differentially modulates the function of human plasma platelet activating factor-acetylhydrolase (2011), Biochim. Biophys. Acta, 1811, 46-56.
[Howard 2011] Howard, K.M.; Abdel-Al, M.; Ditmyer, M.; Patel, N. Lipopolysaccharide and platelet-activating factor stimulate expression of platelet-activating factor acetylhydrolase via distinct signaling pathways (2011), Inflamm. Res., 60, 735-744.
[Zhou 2011] Zhou, G.; Marathe, G.K.; Willard, B.; McIntyre, T.M. Intracellular erythrocyte PAF acetylhydrolase 1 inactivates aspirin in blood (2011), J. Biol. Chem., 286, 34820-34829.